Pgm2 (MGI:MGI:97564)
Organism: Mus musculus
Type: Gene Ontology causal activity model

Annotated activities:
- Pgm2 acts causally upstream of or within glucose metabolic process [PMID 5392465]
- Pgm2 has phosphoglucomutase activity [PMID 6457600]